A glycan

## Properties
* Mass: 562.5 (PP-Und)
* Composition: (FucNAc4N)1 (Glc)1 (Rib-ol)1 (P)1 (PP-Und)1

## Pathways
* Teichoic acid biosynthesis (map00552)

This glycan is (FucNAc4N)1 (Glc)1 (Rib-ol)1 (P)1 (PP-Und)1.
KEGG glycan G13197

## References
* Denapaite D et al. Biosynthesis of teichoic acids in Streptococcus pneumoniae and closely related species: lessons from genomes. Microb Drug Resist 18:344-58 (2012) PMID:22432701
* Seo HS et al. A new model of pneumococcal lipoteichoic acid structure resolves biochemical, biosynthetic, and serologic inconsistencies of the current model. J Bacteriol 190:2379-87 (2008) PMID:18245291
* Hess N et al. Lipoteichoic acid deficiency permits normal growth but impairs virulence of Streptococcus pneumoniae. Nat Commun 8:2093 (2017) PMID:29233962
